Organism: Aromatoleum aromaticum (strain DSM 19018 / LMG 30748 / EbN1) (Azoarcus sp. (strain EbN1))

Member: Cobyric acid synthase, gene cobQ (AZOSEA20790), UniProt Q5P3B0
  Function: Catalyzes amidations at positions B, D, E, and G on adenosylcobyrinic A,C-diamide. NH(2) groups are provided by glutamine, and one molecule of ATP is hydrogenolyzed for each amidation.
  Evidence for the pathway: by sequence model

Sub-pathway: adenosylcobalamin from cob(II)yrinate a,c-diamide
Step 7 of 7: Adenosylcobinamide-GDP ribazoletransferase, gene cobS (AZOSEA22720), UniProt Q5P2R7, EC 2.7.8.26
  alpha-ribazole + adenosylcob(III)inamide-GDP = adenosylcob(III)alamin + GMP + H(+) [RHEA:16049]
  alpha-ribazole 5'-phosphate + adenosylcob(III)inamide-GDP = adenosylcob(III)alamin 5'-phosphate + GMP + H(+) [RHEA:23560]
  Cofactors: Mg(2+)
  Location: Cell inner membrane; Multi-pass membrane protein
  Function: Joins adenosylcobinamide-GDP and alpha-ribazole to generate adenosylcobalamin (Ado-cobalamin). Also synthesizes adenosylcobalamin 5'-phosphate from adenosylcobinamide-GDP and alpha-ribazole 5'-phosphate.
  Evidence for the pathway: by sequence model

Pathway: adenosylcobalamin biosynthesis (cofactor biosynthesis) in Aromatoleum aromaticum (strain DSM 19018 / LMG 30748 / EbN1) (Azoarcus sp. (strain EbN1)).
